IH 764-3
Rattus norvegicus, Comparative Toxicogenomics Database, MeSH C079053

Interactions in context:
- IH 764-3 inhibits the reaction [Paraquat results in increased expression of MMP14 mRNA] (PMID 22804981)
- IH 764-3 inhibits the reaction [Paraquat results in increased expression of MMP2 mRNA] (PMID 22804981)
